Causal activity model. Organism: Mus musculus.

1. activity of Umod [PMID 28437467]
   is causally upstream of step 2 (protein folding) [PMID 28437467] (Transcriptional profiling identified 109 genes that are differentially expressed in mutant cells relative to wild type ones. Up-reg- ulated genes include several ER resident chaperones and protein disulphide isomerases.)
2. protein folding
3. activity of Umod [PMID 28437467]
   is causally upstream of or within endoplasmic reticulum organization [PMID 28437467]
4. activity of Umod [PMID 28437467]
   is causally upstream of or within gene expression [PMID 28437467] (Transcriptional profiling identified 109 genes that are differentially expressed in mutant cells relative to wild type ones.)
5. activity of Umod [PMID 28437467]
   is causally upstream of RNA splicing [PMID 28437467]
6. activity of Umod [PMID 28437467]
   is causally upstream of or within cellular response to unfolded protein [PMID 28437467]
7. activity of Umod [PMID 28437467]
   is causally upstream of or within step 8 (ERAD pathway) [PMID 28437467]
8. ERAD pathway
9. protein binding, enabled by Umod [PMID 28437467]
10. protein binding, enabled by Pdia3 [PMID 28437467]
11. protein binding, enabled by Canx [PMID 28437467]
12. protein binding, enabled by Hspa5 [PMID 28437467]
Other statements:
- Umod
- protein binding

Gene products: Canx, Hspa5, Pdia3, Umod

Model: Mouse Umod PMID:28437467